Curated chemical-gene interactions, Comparative Toxicogenomics Database
Organism: Homo sapiens

Effects on cell and tissue processes:
- [sodium arsenite affects amino acid metabolic process] which results in increased abundance of the compound, in Hep G2 Cells (PMID 38734222)

Compound: alanopine (MeSH C026051)
